GAL1 (SGD:S000000224)
GO-CAM causal activity model. Organism: Saccharomyces cerevisiae S288C.

Annotated activities:
- GAL1 has galactokinase activity [mutant phenotype: PMID 13495476]
- GAL1 acts in beta-D-galactose catabolic process via UDP-galactose, Leloir pathway [mutant phenotype: PMID 13495476]
- GAL1 acts in carbohydrate phosphorylation [direct assay: PMID 14144]
- GAL1 acts in positive regulation of transcription by galactose [genetic interaction: PMID 2199310]
Other statements:
- GAL1 (located in cytoplasm) [genetic interaction: PMID 2199310]